# Bicyclogermacrene
KEGG compound C20175

Properties
  Formula: C15H24
  Exact mass: 204.1878
  Mol weight: 204.35

Reactions
  trans,trans-Farnesyl diphosphate <=> Bicyclogermacrene + Diphosphate (R09900, EC 4.2.3.100)

Classification
  Lipids > PR  Prenol lipids > PR01 Isoprenoids > PR0103 C15 isoprenoids (sesquiterpenes) > PR010310 Lepidozanes and bicyclogermacrane sesquiterpenoids

Cross-references
  PubChem: 163311918
  LIPIDMAPS: LMPR0103100001
